A biochemical reaction

[Equation]
1,3-beta-D-Glucan + Orthophosphate <=> 1,3-beta-D-Glucan + D-Glucose 1-phosphate

[Compounds]
* Orthophosphate (C00009, H3PO4)
* D-Glucose 1-phosphate (C00103, C6H13O9P)
* 1,3-beta-D-Glucan (C00965, (C6H10O5)n)

This reaction is 1,3-beta-D-oligoglucan:orthophosphate alpha-D-glucosyltransferase.
KEGG reaction R03116

[Enzymes]
* 1,3-beta-oligoglucan phosphorylase (EC 2.4.1.30)
* 1,3-beta-D-glucan phosphorylase (EC 2.4.1.97)

[Comment]
* Same as: R06018

[Cross-references]
* RHEA: 16044
